Class: protein

Ligands:
- E7820 (binding; human; molecular glue degrader; PMID 31686031)
- indisulam (binding; human; molecular glue degrader)
- tasisulam (binding; human; molecular glue degrader)

Target: RNA binding motif protein 39
Family: RNA-binding proteins (RBPs); Spliceosome proteins
Genes: human RBM39; mouse Rbm39; rat Rbm39